# Serine/threonine-protein kinase 32A (gene STK32A, UniProt Q8WU08, HMDBP08816, locus 5q32); also called YANK1

Organism: Homo sapiens
EC: 2.7.11.1
General function: Involved in protein kinase activity
Specific function: ATP + a protein = ADP + a phosphoprotein
Domains: Pkinase (PF00069)

## Associated metabolites
Magnesium; Adenosine triphosphate; ADP

## Gene Ontology
Function: catalytic activity; protein serine/threonine kinase activity; protein kinase activity; binding; purine nucleoside binding; adenyl nucleotide binding; nucleoside binding; adenyl ribonucleotide binding; kinase activity; atp binding; transferase activity, transferring phosphorus-containing groups; transferase activity
Process: phosphate metabolic process; cellular metabolic process; protein amino acid phosphorylation; metabolic process; phosphorus metabolic process; phosphorylation

## References
PMID 14702039, PMID 15489334, PMID 15372022, PMID 17344846, PMID 12471243